superpathway of UDP-glucose-derived O-antigen building blocks biosynthesis

12 reactions in ModelSEED biochemistry, ordered through shared intermediates.

1. UDP-glucose:NAD+ 6-oxidoreductase (rxn00211): H2O + 2 NAD + UDP-glucose <=> 2 NADH + 3 H+ + UDPglucuronate. EC 1.1.1.22; dG'0 -2.5 +/- 0.7 kcal/mol (eQuilibrator)
2. UDP-glucuronate 4-epimerase (rxn01008): UDPglucuronate <=> UDPgalacturonate. EC 5.1.3.6; dG'0 0.2 +/- 0.3 kcal/mol (openTECR)
3. UTP:alpha-D-glucose-1-phosphate uridylyltransferase (rxn00213): UTP + H+ + Glucose-1-phosphate <=> PPi + UDP-glucose. EC 2.7.7.9; dG'0 0.7 +/- 0.4 kcal/mol (openTECR)
4. UDP-glucose 4-epimerase (rxn00214): UDP-glucose <=> UDP-galactose. EC 5.1.3.2; dG'0 -0.7 +/- 0.0 kcal/mol (openTECR)
5. UDP-D-galactopyranose furanomutase (rxn00358): UDP-galactose <=> UDP-D-galacto-1,4-furanose. EC 5.4.99.9; dG'0 2.8 +/- 0.5 kcal/mol (eQuilibrator)
6. unnamed reaction (rxn40946): UDP-D-galactopyranose <=> UDP-D-galacto-1,4-furanose. EC 5.4.99.9; dG'0 2.2 +/- 0.2 kcal/mol (eQuilibrator)
7. alpha-D-Glucose 1-phosphate 1,6-phosphomutase (rxn00704): Glucose-1-phosphate <=> D-glucose-6-phosphate. EC 5.4.2.2, 5.4.2.5; dG'0 -1.7 +/- 0.6 kcal/mol (openTECR)
8. UDPG pyrophosphorylase (rxn19777): UTP + H+ + Glucose-1-phosphate <=> PPi + UDP-GLUCOSE. EC 2.7.7.9; dG'0 0.7 +/- 0.4 kcal/mol (openTECR)
9. UDP-glucose epimerase (rxn27412): UDP-GLUCOSE <=> UDP-galactose. EC 5.1.3.2; dG'0 -0.7 +/- 0.0 kcal/mol (openTECR)
10. phosphoglucose mutase (rxn20583): Glucose-1-phosphate <=> alpha-D-Glucose 6-phosphate. EC 5.4.2.2; dG'0 -1.7 +/- 0.6 kcal/mol (openTECR)
11. unnamed reaction (rxn45945): UDP-glucose <=> UDP-D-galactopyranose. EC 5.1.3.2; dG'0 -0.7 +/- 0.0 kcal/mol (openTECR)
12. UDPG dehydrogenase (rxn27418): H2O + 2 NAD + UDP-GLUCOSE <=> 2 NADH + 3 H+ + UDPglucuronate. EC 1.1.1.22; dG'0 -3.2 +/- 0.7 kcal/mol (eQuilibrator)

Classes: UDP-sugar Biosynthesis; Sugar Nucleotide Biosynthesis; Sugar Biosynthesis; Carbohydrate Biosynthesis

Contains: UDP-α-D-galactofuranose biosynthesis; UDP-α-D-galactose biosynthesis; UDP-α-D-galacturonate biosynthesis I (from UDP-D-glucuronate); UDP-α-D-glucose biosynthesis I; UDP-α-D-glucuronate biosynthesis (from UDP-glucose)